Pathway: AMP biosynthesis via de novo pathway
Organism: Rhodococcus jostii (strain RHA1)

Class: Purine metabolism

Sub-pathway: AMP from IMP
Step 1 of 2: Adenylosuccinate synthetase, gene purA (RHA1_ro05551), UniProt Q0S555, EC 6.3.4.4
  IMP + L-aspartate + GTP = N(6)-(1,2-dicarboxyethyl)-AMP + GDP + phosphate + 2 H(+) [RHEA:15753]
  Cofactors: Mg(2+)
  Location: Cytoplasm
  Function: Plays an important role in the de novo pathway of purine nucleotide biosynthesis. Catalyzes the first committed step in the biosynthesis of AMP from IMP.
  Evidence for the pathway: by sequence model
